MNXR202260: reaction in the MetaNetX namespace

Reaction: L-alanine [side 1] + Na(+) [side 1] + D-serine [side 2] = L-alanine [side 2] + Na(+) [side 2] + D-serine [side 1]
Mass and charge balanced. Transport between compartments.
Compounds:
- L-alanine (MNXM1105732; chebi:57972), C3H7NO2, charge 0, SMILES C[C@H]([NH3+])C(=O)[O-]
- Na(+) (MNXM27; chebi:29101), Na, charge 1, SMILES [Na+]
- D-serine (MNXM694; chebi:35247), C3H7NO3, charge 0, SMILES [NH3+][C@H](CO)C(=O)[O-]

The same reaction in each source database:
- Rhea 75311: D-serine(in) + L-alanine(out) + Na(+)(out) = D-serine(out) + L-alanine(in) + Na(+)(in)
